Relations of Homo sapiens ARHGEF2 in NCI Pathway Interaction Database, through Pathway Commons
Pathway Commons derived these pairs by rule from the database's reactions. Any PMIDs belong to those reactions, and may not test the pair.

ARHGEF2 changes the state of RAC1 [PMID 7753201, 7980444, 8276860, 8297393, 8352776, 8643598 and 60 more].